MNXR185772: reaction in the MetaNetX namespace

Reaction: dopamine (MNXM205) + L-ascorbate (MNXM727871) + O2 (MNXM735438) = (R)-noradrenaline (MNXM31869) + H2O (WATER)
Not balanced or not checked.
Compounds:
- dopamine (MNXM205; chebi:59905), C8H12NO2, charge 1, SMILES [NH3+]CCC1=CC=C(O)C(O)=C1
- L-ascorbate (MNXM727871; chebi:38290), C6H7O6, charge -1, SMILES O=C1O[C@H]([C@@H](O)CO)C([O-])=C1O
- O2 (MNXM735438; chebi:15379), O2, charge 0, SMILES O=O
- (R)-noradrenaline (MNXM31869; chebi:72587), C8H12NO3, charge 1, SMILES [NH3+]C[C@H](O)C1=CC=C(O)C(O)=C1
- H2O (WATER; mnx:WATER), H2O, charge 0, SMILES [H]O[H]

The same reaction in each source database:
- ModelSEED rxn44513: O2 + L-Ascorbate + H+ + Dopamine = H2O + Arterenol
